dipropyl sulfide
Rattus norvegicus, Comparative Toxicogenomics Database, MeSH C087894

Dipropyl sulfide results in increased expression of protein:
- Cyp3a2 (PMID 16000231)
